Caption: The seasonal/REM sleep module at work. Here we combine two approaches, one anatomic and the other functional, in order to clarify the role of REM sleep in photoperiodism. The anatomic approach centers primarily on the trineuronal series illustrated by the three neurons labeled 1, 2, and 3 (numbers placed in circles here and in Figure 4). As discussed here and in section VIIIA of our text, this trineuronal series comprises a complex trans-BNST pathway through which the A10dc DA neurons of the vlPAG (modified by luminance) modulate the larger A10 DA group in the VTA. Thus DAergic neuron 1 includes two subsets: an inner ring immediately adjacent to the Aq and somewhat larger neurons scattered through the DRN. The former subset is surely modified by melatonin in the CSF; the latter, by luminance data supplied by retinal afferent g. Both of these subsets collectively contribute to the long axon of neuron 1 which terminates in a concentrated fashion upon dopaminoceptive neurons in the oval subnucleus of the BNST. Neuron 2, enclosed within the BNST, serves as a GABAergic bridge between the oval subnucleus, where it originates, and the fusiform subnucleus, in which it terminates. Neuron 3 is a glutamatergic output neuron located in the fusiform subnucleus; taken collectively, it terminates massively in the VTA. We do not address the question whether it makes synaptic contact directly with the DAergic A10 neurons here or rather indirectly by way of intra-VTA GABAergic neurons linking up with them (or utilizes each in different seasons). One advantage of the trineuronal trans-BNST pathway is that it is open to modulation at least two of its nodes (the PAG and the BNST) by molecules transported by volume transmission. (This will be discussed in conjunction with Figure 4). Full citations involving the trans-BNST pathways 1, 2, and 3 as well as to the habenular connection to that trineuronal chain are given in section 7.1 of our text. As for pathway f from the A1 noradrenergic neurons to the fusiform BNST subnucleus, see Shin et al. (2008). The second, functional, approach involves the contribution of non-REM and REM sleep as indicated by the two geared structures placed at the center of the figure. The broad-brush arrows emanating from each of these two structures are meant to suggest the multiple means by which these sleep phases work in and through many components of the module. The arrows depicted touch upon only four of the most important loci within the module, namely the LHA, the VTA, the caudal medulla (including the NTrS), and the DMN. While it would be impossible to indicate all of the pathways by which REM sleep achieves its seasonally relevant effects, we list here a number of studies that discuss its role within the four indicated regions. For the LHA, see Clément et al. (2012) and Feng et al. (2020) (a helpful if somewhat contrarian view of the contribution to REM sleep of orexin neurons in the LHA). For the VTA, see Dahan et al. (2007) (discussed in section 7.2). For the DMN, the links to REM sleep seem at first elusive. One may begin by noting that all preoptic area neurons, many of which have been implicated in sleep (Arrigoni and Fuller, 2022), project in particular to its anterior portion (Thompson and Swanson, 1998). Further, the SD animal is differentially sensitive to leptin (Rousseau et al., 2003); leptin receptor neurons are richly expressed in the DMN (Laque et al., 2013); and microinfusion of leptin, e.g., into the VLPO (Ramírez-Plascencia et al., 2022), generally augments NREM and REM sleep. For the caudal medulla including the NTrS, see Gutierrez Herrera et al. (2019), Schott et al. (2023) and Mir and Jha (2024). Abbreviations not previously noted: ACh, acetylcholine; AP, area postrema; Aq, cerebral aqueduct; DRN, dorsal raphe nucleus; eom, extraocular muscles driving REMs; LHA, lateral hypothalamic area; LHb, lateral habenula; NPap, nucleus papilio (enclosed within NTrS); NTrS, nucleus of tractus solitarius; PVN, paraventricular nucleus of hypothalamus: RMTg, rostromedial tegmental nucleus; VLPO, ventrolateral preoptic area; VTA, ventral tegmental area
Paper: A novel theory of rapid eye movement sleep as an integral component of the seasonal timekeeping apparatus. Martin N. Raitiere, et al. Front Neurosci. 2026 May 26;20(NA). PMC13255556, F3
Pathway figure: Seasonal/REM sleep module at work
